A compound

[Properties]
  Formula: C20H18O5
  Exact mass: 338.1154
  Mol weight: 338.3539

[Reactions]
  4-Glyceollidin + [Reduced NADPH---hemoprotein reductase] + Oxygen <=> this compound + [Oxidized NADPH---hemoprotein reductase] + 2 H2O (R07197, EC 1.14.14.135)

[Pathways]
  Isoflavonoid biosynthesis (map00943)
  Biosynthesis of secondary metabolites (map01110)

[Classification]
  Lipids > PK  Polyketides > PK12 Flavonoids > PK1207 Pterocarpans
  Phytochemical compounds > Flavonoids > Isoflavonoids > Pterocarpans

Name of this compound: (-)-Glyceollin I
KEGG compound C01701
Also called: Glyceollin

[Cross-references]
  CAS: 57103-57-8
  PubChem: 4841
  ChEBI: 16470
  LIPIDMAPS: LMPK12070123
  KNApSAcK: C00002530
  3DMET: B01482
  NIKKAJI: J193.292F
